Candidate Homo sapiens genes, from OCR of the figure and alias matching: NOTUM, POLE, APC
Candidate Mus musculus genes, from OCR of the figure and alias matching: Notum, Pole, Apc

Caption: Model for the role of NR1I3 in planarian AP axis reestablishment and tissue pattern maintenance. A NR1I3 RNAi phenotype model during regeneration: NR1I3 RNAi causes the symmetry of notum activation at anterior- and posterior-facing wounds, and regenerates a head at posterior-facing wounds. B Proposed pathway for the function of NR1I3 in planarians. NR1I3 regulates the wound-induced notum expression during early regeneration. NR1I3 acts upstream of Wnt signaling in planarians in controlling the establishment and maintenance of AP polarity
Paper: NR1I3 modulates Wnt signaling to promote anterior–posterior axis patterning. Yujia Sun, et al. BMC Biol. 2025;23(NA). PMC12312329, F8
Pathway figure: The role of NR1I3 in planarian AP axis reestablishment and tissue pattern maintenance
